EGR2 (early growth response 2)
Signalling relations curated in SPIKE. Organism: Homo sapiens.

- Upstream: MIR150 inhibits (-) EGR2. Luciferase activity assay [Wu 2010, PMID 20067763]
- Upstream: SOX10 activates (+) EGR2 by transcription regulation [Ghislain 2006, PMID 16311519]
- Interacts with: HCFC1 (Y2H) [PMID 14532282, 17145710]; MED31 (IP) [PMID 16169070]; ACP5 (IP) [PMID 16169070]; PER3 [PMID 11734543, 17325040, 18634568, 19487693]